Relations of Homo sapiens RPL37P6 in Comparative Toxicogenomics Database, through Pathway Commons

RPL37P6 is affected by hydralazine [PMID 17183730]; valproic acid [PMID 17183730].